MIR30A (microRNA 30a)
Signalling relations curated in SPIKE. Organism: Homo sapiens.

Downstream: MIR30A inhibits (-) TNRC6A. Luciferase activity assay [Hausser 2009, PMID 19767416]
Downstream: MIR30A inhibits (-) BECN1. Luciferase activity assay [Zhu 2009, PMID 19535919]
Downstream: MIR30A inhibits (-) KRT7. Real-Time RT-PCR [Ichimi 2009, PMID 19378336]